nerodilol
Mesocricetus auratus, Comparative Toxicogenomics Database, MeSH C508312

Interactions in context:
- nerodilol inhibits the reaction [9,10-Dimethyl-1,2-benzanthracene results in decreased activity of CAT protein] (PMID 35243731)
- nerodilol inhibits the reaction [9,10-Dimethyl-1,2-benzanthracene affects the activity of GSR protein] (PMID 35243731)
- nerodilol inhibits the reaction [9,10-Dimethyl-1,2-benzanthracene results in decreased activity of NQO1 protein] (PMID 35243731)

Effects on cell and tissue processes:
- nerodilol inhibits the reaction [9,10-Dimethyl-1,2-benzanthracene results in decreased glutathione peroxidase activity], in Plasma (PMID 35243731)
- nerodilol inhibits the reaction [9,10-Dimethyl-1,2-benzanthracene results in increased glutathione peroxidase activity], in Mouth Mucosa (PMID 35243731)
- nerodilol inhibits the reaction [9,10-Dimethyl-1,2-benzanthracene results in decreased glutathione transferase activity], in Liver (PMID 35243731)
- nerodilol inhibits the reaction [9,10-Dimethyl-1,2-benzanthracene results in increased glutathione transferase activity], in Mouth Mucosa (PMID 35243731)
- nerodilol inhibits the reaction [9,10-Dimethyl-1,2-benzanthracene results in decreased superoxide dismutase activity], in Plasma (PMID 35243731)
- nerodilol inhibits the reaction [9,10-Dimethyl-1,2-benzanthracene results in decreased superoxide dismutase activity], in Mouth Mucosa (PMID 35243731)
